A KEGG ortholog group

## Reactions catalysed
  Phenylpropanoate + Oxygen + NADH + H+ <=> cis-3-(Carboxy-ethyl)-3,5-cyclo-hexadiene-1,2-diol + NAD+ (R06782)
  trans-Cinnamate + Oxygen + NADH + H+ <=> cis-3-(3-Carboxyethenyl)-3,5-cyclohexadiene-1,2-diol + NAD+ (R06783)

## Pathways
  Phenylalanine metabolism (map00360)
  Metabolic pathways (map01100)
  Microbial metabolism in diverse environments (map01120)
  Degradation of aromatic compounds (map01220)

## Modules
  Trans-cinnamate degradation, trans-cinnamate => acetyl-CoA (M00545)

## Functional classification
  Dioxygenases [br01602.html] > Dioxygenases in aromatic ring cleavage

Name of this ortholog: 3-phenylpropionate/trans-cinnamate dioxygenase ferredoxin component
KEGG ortholog K05710
Symbol: hcaC

## Genes in model organisms
  Escherichia coli K-12 MG1655: hcaC

## Cross-references
  COG: COG2146

## References
  Diaz E et al. Characterization of the hca cluster encoding the dioxygenolytic pathway for initial catabolism of 3-phenylpropionic acid in Escherichia coli K-12. J Bacteriol 180:2915-23 (1998) PMID:9603882
  Vezina J et al. Family shuffling of soil DNA to change the regiospecificity of Burkholderia xenovorans LB400 biphenyl dioxygenase. J Bacteriol 189:779-88 (2007) doi:10.1128/JB.01267-06
